A drug

Properties
* Formula: C21H24ClNO5
* Exact mass: 405.1343
* Mol weight: 405.87

Efficacy
* Antitussive

This drug is Morclofone (INN).
KEGG drug D07395
Also called: Plausitin (TN)

Classification
* Anatomical Therapeutic Chemical (ATC) classification > R RESPIRATORY SYSTEM > R05 COUGH AND COLD PREPARATIONS > R05D COUGH SUPPRESSANTS, EXCL. COMBINATIONS WITH EXPECTORANTS > R05DB Other cough suppressants > R05DB25 Morclofone

Comment
* ATC code: R05DB25

Cross-references
* CAS: 31848-01-8
* PubChem: 51091731
* LigandBox: D07395
* J-GLOBAL: J19.956G
